Organism: Oryctolagus cuniculus
Source: CORUM 5.0

Subunits:
- CDK2
- CDKN1B
- FGF2

Complex: p27-Cdk2-Fgf2 complex